Organism: Escherichia coli K-12 MG1655
General function: oxidation-reduction process

Gene Ontology:
Function: 4 iron, 4 sulfur cluster binding; bacteriocin immunity; electron-transferring-flavoprotein dehydrogenase activity; flavin adenine dinucleotide binding; oxidation-reduction process

Protein: Protein CbrA (cbrA, b3690, UniProt P31456)